A mathematical model

Compartments: Compartment (size 1)

Species
- V: initial 1; fixed
- Cln3: initial 0.1285; fixed
- ClbM: initial 0.4588; fixed
- ClbS: initial 5.7567; fixed
- Cdc14: initial 1.664; fixed
- SBF: initial 2.0895; fixed
- SBFP1: initial 0.0953; fixed
- SBFP4: initial 9.06e-06; fixed
- Hbf: initial 127.5; fixed
- Whi5: initial 297.062; fixed
- Whi5P1: initial 68.0978; fixed
- Whi5P6: initial 0.0438; fixed
- Hi5: initial 127.5; fixed
- Net1: initial 209.85; fixed
- Net1P1: initial 11.1794; fixed
- Net1P8: initial 1.51e-08; fixed
- RENT: initial 132.959; fixed
- RENTP1: initial 7.4407; fixed
- RENTP5: initial 6.81e-05; fixed
- Ht1: initial 102; fixed
- Cmp: initial 117.322; fixed
- CmpP1: initial 27.1919; fixed
- CmpP2: initial 6.2968; fixed
- Cdh1: initial 176.482; fixed
- Cdh1P1: initial 25.4719; fixed
- Cdh1P10: initial 6.93e-07; fixed
- Mn3: initial 7.5; fixed
- MbM: initial 7.5; fixed
- Ga: initial 0.0417; fixed
- MbS: initial 1.9189; fixed
- Mc14: initial 7.5; fixed
- Mhbf: initial 10; fixed
- Mi5: initial 7.5; fixed
- Mt1: initial 7.5; fixed
- Mht1: initial 10; fixed
- Mh1: initial 7.5; fixed
- Net1RTotal: initial 221.663; fixed
- RentTotal: initial 140.836; fixed
- Cdh1PTotal: initial 29.7685; fixed
- SBFP2: initial 0.00435; fixed
- SBFP3: initial 0.000198; fixed
- Whi5P2: initial 15.6268; fixed
- Whi5P3: initial 3.593; fixed
- Whi5P4: initial 0.8262; fixed
- Whi5P5: initial 0.1901; fixed
- Net1P2: initial 0.5992; fixed
- Net1P3: initial 0.0323; fixed
- Net1P4: initial 0.00174; fixed
- Net1P5: initial 9.42e-05; fixed
- Net1P6: initial 5.12e-06; fixed
- Net1P7: initial 2.78e-07; fixed
- RENTP2: initial 0.4122; fixed
- RENTP3: initial 0.0227; fixed
- RENTP4: initial 0.00124; fixed
- Cdh1P2: initial 3.6764; fixed
- Cdh1P3: initial 0.5306; fixed
- Cdh1P4: initial 0.0766; fixed
- Cdh1P5: initial 0.0111; fixed
- Cdh1P6: initial 0.00159; fixed
- Cdh1P7: initial 0.00023; fixed
- Cdh1P8: initial 3.32e-05; fixed
- Cdh1P9: initial 4.79e-06; fixed
- Mhi5: initial 10; fixed

Rules and equations
- Net1RTotal = Net1 + Net1P2 + Net1P1 + Net1P3 + Net1P4 + Net1P5
- RentTotal = RENT + RENTP1 + RENTP2 + RENTP3 + RENTP4 + RENTP5
- Cdh1PTotal = Cdh1P1 + Cdh1P2 + Cdh1P3 + Cdh1P4 + Cdh1P5 + Cdh1P6 + Cdh1P7 + Cdh1P8 + Cdh1P9 + Cdh1P10
- d(V)/dt = al * V
- d(Cln3)/dt = ks_n3 * (V / P)^2 * Mn3 - gn3 * Cln3
- d(ClbM)/dt = ks_bM * V / P * MbM - kd_bMa / V * Cdh1 * ClbM - kd_bMi / V * Cdh1PTotal * ClbM - gbM * ClbM
- d(ClbS)/dt = ks_bS * V / P * MbS - gbS * ClbS
- d(Cdc14)/dt = ks_cl4 * V / P * Mc14 + (kd_r + gt1) * RentTotal - ka_r / V * Net1RTotal * Cdc14 - gc14 * Cdc14
- d(SBF)/dt = ks_bf * V + (kd_c + gi5) * (Cmp + CmpP1 + CmpP2) + (kd_bf / V * Hbf + k_d_bf / V * Cdc14) * SBFP1 - (ka_c / V * (Whi5 + Whi5P1 + Whi5P2) + kp_bf / V * ClbM + gbf) * SBF
- d(SBFP1)/dt = kp_bf / V * ClbM * SBF + (kd_bf / V * Hbf + k_d_bf / V * Cdc14) * SBFP2 - (kp_bf / V * ClbM + kd_bf / V * Hbf + k_d_bf / V * Cdc14 + gbf) * SBFP1
- d(SBFP4)/dt = kp_bf / V * ClbM * SBFP3 - (kd_bf / V * Hbf + k_d_bf / V * Cdc14 + gbf) * SBFP4
- d(Hbf)/dt = ks_hbf * V / P * Mhbf - ghbf * Hbf
- d(Whi5)/dt = ks_i5 * V / P * Mi5 + (kd_c + gbf) * Cmp + (kd_i5 / V * Hi5 + k_d_i5 / V * Cdc14) * Whi5P1 - (ka_c / V * SBF + kp_i5 / V * Cln3 + k_p_i5 / V * ClbS + gi5) * Whi5
- d(Whi5P1)/dt = (kd_c + gbf) * CmpP1 + (kp_i5 / V * Cln3 + k_p_i5 / V * ClbS) * Whi5 + (kd_i5 / V * Hi5 + k_d_i5 / V * Cdc14) * Whi5P2 - (ka_c / V * SBF + kp_i5 / V * Cln3 + k_p_i5 / V * ClbS + kd_i5 / V * Hi5 + k_d_i5 / V * Cdc14 + gi5) * Whi5P1
- d(Whi5P6)/dt = (kp_i5 / V * Cln3 + k_p_i5 / V * ClbS) * Whi5P5 - (kd_i5 / V * Hi5 + k_d_i5 / V * Cdc14 + gi5) * Whi5P6
- d(Hi5)/dt = ks_hi5 * V / P * Mhi5 - ghi5 * Hi5
- d(Net1)/dt = ks_t1 * V / P * Mt1 + (kd_r + gc14) * RENT + kd_t1 / V * Ht1 * Net1P1 - (ka_r / V * Cdc14 + kp_t1 / V * ClbM + gt1) * Net1
- d(Net1P1)/dt = (kd_r + gc14) * RENTP1 + kp_t1 / V * ClbM * Net1 + kd_t1 / V * Ht1 * Net1P2 - (ka_r / V * Cdc14 + kp_t1 / V * ClbM + kd_t1 / V * Ht1 + gt1) * Net1P1
- d(Net1P8)/dt = kp_t1 / V * ClbM * Net1P7 - (kd_t1 / V * Ht1 + gt1) * Net1P8
- d(RENT)/dt = ka_r / V * Cdc14 * Net1 + kd_nt / V * Ht1 * RENTP1 - (kd_r + kp_nt / V * ClbM + gt1 + gc14) * RENT
- d(RENTP1)/dt = ka_r / V * Cdc14 * Net1P1 + kp_nt / V * ClbM * RENT + kd_nt / V * Ht1 * RENTP2 - (kd_r + kp_nt / V * ClbM + kd_nt / V * Ht1 + gt1 + gc14) * RENTP1
- d(RENTP5)/dt = ka_r / V * Cdc14 * Net1P5 + kp_nt / V * ClbM * RENTP4 - (kd_r + kd_nt / V * Ht1 + gt1 + gc14) * RENTP5
- d(Ht1)/dt = ks_ht1 * V / P * Mht1 - ght1 * Ht1
- d(Cmp)/dt = ka_c / V * SBF * Whi5 + (kd_cm / V * Hi5 + k_d_cm / V * Cdc14) * CmpP1 - (kd_c + kp_cm / V * Cln3 + k_p_cm / V * ClbS + gbf + gi5) * Cmp
- d(CmpP1)/dt = ka_c / V * SBF * Whi5P1 + (kp_cm / V * Cln3 + k_p_cm / V * ClbS) * Cmp + (kd_cm / V * Hi5 + k_d_cm / V * Cdc14) * CmpP2 - (kd_c + kd_cm / V * Hi5 + k_d_cm / V * Cdc14 + kp_cm / V * Cln3 + k_p_cm / V * ClbS + gbf + gi5) * CmpP1
- d(CmpP2)/dt = ka_c / V * SBF * Whi5P2 + (kp_cm / V * Cln3 + k_p_cm / V * ClbS) * CmpP1 - (kd_c + kd_cm / V * Hi5 + k_d_cm / V * Cdc14 + gbf + gi5) * CmpP2
- d(Cdh1)/dt = ks_h1 * V / P * Mh1 + (kd_h1 / V * Cdc14 + k_d_h1) * Cdh1P1 - (kp_h1 / V * ClbS + k_p_h1 / V * ClbM + gh1) * Cdh1
- d(Cdh1P1)/dt = (kp_h1 / V * ClbS + k_p_h1 / V * ClbM) * Cdh1 + (kd_h1 / V * Cdc14 + k_d_h1) * Cdh1P2 - (kp_h1 / V * ClbS + k_p_h1 / V * ClbM + kd_h1 / V * Cdc14 + k_d_h1 + gh1) * Cdh1P1
- d(Cdh1P10)/dt = (kp_h1 / V * ClbS + k_p_h1 / V * ClbM) * Cdh1P9 - (kd_h1 / V * Cdc14 + k_d_h1 + gh1) * Cdh1P10
- d(Mn3)/dt = ks_mn3 * P - gmn3 * Mn3
- d(MbM)/dt = ks_mbM * P - gmbM * MbM
- d(Ga)/dt = ka_g / V * SBF * (P - Ga) - kd_g * Ga
- d(MbS)/dt = ks_mbS * Ga - gmbS * MbS
- d(Mc14)/dt = ks_mc14 * P - gmcl4 * Mc14
- d(Mhbf)/dt = ks_mhbf * P - gmhbf * Mhbf
- d(Mi5)/dt = ks_mi5 * P - gmi5 * Mi5
- d(Mt1)/dt = ks_mt1 * P - gmt1 * Mt1
- d(Mht1)/dt = ks_mht1 * P - gmht1 * Mht1
- d(Mh1)/dt = ks_mh1 * P - gmh1 * Mh1
- d(SBFP2)/dt = kp_bf / V * ClbM * SBFP1 + (kd_bf / V * Hbf + k_d_bf / V * Cdc14) * SBFP3 - (kp_bf / V * ClbM + kd_bf / V * Hbf + k_d_bf / V * Cdc14 + gbf) * SBFP2
- d(SBFP3)/dt = kp_bf / V * ClbM * SBFP2 + (kd_bf / V * Hbf + k_d_bf / V * Cdc14) * SBFP4 - (kp_bf / V * ClbM + kd_bf / V * Hbf + k_d_bf / V * Cdc14 + gbf) * SBFP3
- d(Whi5P2)/dt = (kd_c + gbf) * CmpP2 + (kp_i5 / V * Cln3 + k_p_i5 / V * ClbS) * Whi5P1 + (kd_i5 / V * Hi5 + k_d_i5 / V * Cdc14) * Whi5P3 - (ka_c / V * SBF + kp_i5 / V * Cln3 + k_p_i5 / V * ClbS + kd_i5 / V * Hi5 + k_d_i5 / V * Cdc14 + gi5) * Whi5P2
- d(Whi5P3)/dt = (kp_i5 / V * Cln3 + k_p_i5 / V * ClbS) * Whi5P2 + (kd_i5 / V * Hi5 + k_d_i5 / V * Cdc14) * Whi5P4 - (kp_i5 / V * Cln3 + k_p_i5 / V * ClbS + kd_i5 / V * Hi5 + k_d_i5 / V * Cdc14 + gi5) * Whi5P3
- d(Whi5P4)/dt = (kp_i5 / V * Cln3 + k_p_i5 / V * ClbS) * Whi5P3 + (kd_i5 / V * Hi5 + k_d_i5 / V * Cdc14) * Whi5P5 - (kp_i5 / V * Cln3 + k_p_i5 / V * ClbS + kd_i5 / V * Hi5 + k_d_i5 / V * Cdc14 + gi5) * Whi5P4
- d(Whi5P5)/dt = (kp_i5 / V * Cln3 + k_p_i5 / V * ClbS) * Whi5P4 + (kd_i5 / V * Hi5 + k_d_i5 / V * Cdc14) * Whi5P6 - (kp_i5 / V * Cln3 + k_p_i5 / V * ClbS + kd_i5 / V * Hi5 + k_d_i5 / V * Cdc14 + gi5) * Whi5P4
- d(Net1P2)/dt = (kd_r + gc14) * RENTP2 + kp_t1 / V * ClbM * Net1P1 + kd_t1 / V * Ht1 * Net1P3 - (ka_r / V * Cdc14 + kp_t1 / V * ClbM + kd_t1 / V * Ht1 + gt1) * Net1P2
- d(Net1P3)/dt = (kd_r + gc14) * RENTP3 + kp_t1 / V * ClbM * Net1P2 + kd_t1 / V * Ht1 * Net1P4 - (ka_r / V * Cdc14 + kp_t1 / V * ClbM + kd_t1 / V * Ht1 + gt1) * Net1P3
- d(Net1P4)/dt = (kd_r + gc14) * RENTP4 + kp_t1 / V * ClbM * Net1P3 + kd_t1 / V * Ht1 * Net1P5 - (ka_r / V * Cdc14 + kp_t1 / V * ClbM + kd_t1 / V * Ht1 + gt1) * Net1P4
- d(Net1P5)/dt = (kd_r + gc14) * RENTP5 + kp_t1 / V * ClbM * Net1P4 + kd_t1 / V * Ht1 * Net1P6 - (ka_r / V * Cdc14 + kp_t1 / V * ClbM + kd_t1 / V * Ht1 + gt1) * Net1P5
- d(Net1P6)/dt = kp_t1 / V * ClbM * Net1P5 + kd_t1 / V * Ht1 * Net1P7 - (kp_t1 / V * ClbM + kd_t1 / V * Ht1 + gt1) * Net1P6
- d(Net1P7)/dt = kp_t1 / V * ClbM * Net1P6 + kd_t1 / V * Ht1 * Net1P8 - (kp_t1 / V * ClbM + kd_t1 / V * Ht1 + gt1) * Net1P7
- d(RENTP2)/dt = ka_r / V * Cdc14 * Net1P2 + kp_nt / V * ClbM * RENTP1 + kd_nt / V * Ht1 * RENTP3 - (kd_r + kp_nt / V * ClbM + kd_nt / V * Ht1 + gt1 + gc14) * RENTP2
- d(RENTP3)/dt = ka_r / V * Cdc14 * Net1P3 + kp_nt / V * ClbM * RENTP2 + kd_nt / V * Ht1 * RENTP4 - (kd_r + kp_nt / V * ClbM + kd_nt / V * Ht1 + gt1 + gc14) * RENTP3
- d(RENTP4)/dt = ka_r / V * Cdc14 * Net1P4 + kp_nt / V * ClbM * RENTP3 + kd_nt / V * Ht1 * RENTP5 - (kd_r + kp_nt / V * ClbM + kd_nt / V * Ht1 + gt1 + gc14) * RENTP4
- d(Cdh1P2)/dt = (kp_h1 / V * ClbS + k_p_h1 / V * ClbM) * Cdh1P1 + (kd_h1 / V * Cdc14 + k_d_h1) * Cdh1P3 - (kp_h1 / V * ClbS + k_p_h1 / V * ClbM + kd_h1 / V * Cdc14 + k_d_h1 + gh1) * Cdh1P2
- d(Cdh1P3)/dt = (kp_h1 / V * ClbS + k_p_h1 / V * ClbM) * Cdh1P2 + (kd_h1 / V * Cdc14 + k_d_h1) * Cdh1P4 - (kp_h1 / V * ClbS + k_p_h1 / V * ClbM + kd_h1 / V * Cdc14 + k_d_h1 + gh1) * Cdh1P3
- d(Cdh1P4)/dt = (kp_h1 / V * ClbS + k_p_h1 / V * ClbM) * Cdh1P3 + (kd_h1 / V * Cdc14 + k_d_h1) * Cdh1P5 - (kp_h1 / V * ClbS + k_p_h1 / V * ClbM + kd_h1 / V * Cdc14 + k_d_h1 + gh1) * Cdh1P4
- d(Cdh1P5)/dt = (kp_h1 / V * ClbS + k_p_h1 / V * ClbM) * Cdh1P4 + (kd_h1 / V * Cdc14 + k_d_h1) * Cdh1P6 - (kp_h1 / V * ClbS + k_p_h1 / V * ClbM + kd_h1 / V * Cdc14 + k_d_h1 + gh1) * Cdh1P5
- d(Cdh1P6)/dt = (kp_h1 / V * ClbS + k_p_h1 / V * ClbM) * Cdh1P5 + (kd_h1 / V * Cdc14 + k_d_h1) * Cdh1P7 - (kp_h1 / V * ClbS + k_p_h1 / V * ClbM + kd_h1 / V * Cdc14 + k_d_h1 + gh1) * Cdh1P6
- d(Cdh1P7)/dt = (kp_h1 / V * ClbS + k_p_h1 / V * ClbM) * Cdh1P6 + (kd_h1 / V * Cdc14 + k_d_h1) * Cdh1P8 - (kp_h1 / V * ClbS + k_p_h1 / V * ClbM + kd_h1 / V * Cdc14 + k_d_h1 + gh1) * Cdh1P7
- d(Cdh1P8)/dt = (kp_h1 / V * ClbS + k_p_h1 / V * ClbM) * Cdh1P7 + (kd_h1 / V * Cdc14 + k_d_h1) * Cdh1P9 - (kp_h1 / V * ClbS + k_p_h1 / V * ClbM + kd_h1 / V * Cdc14 + k_d_h1 + gh1) * Cdh1P8
- d(Cdh1P9)/dt = (kp_h1 / V * ClbS + k_p_h1 / V * ClbM) * Cdh1P8 + (kd_h1 / V * Cdc14 + k_d_h1) * Cdh1P10 - (kp_h1 / V * ClbS + k_p_h1 / V * ClbM + kd_h1 / V * Cdc14 + k_d_h1 + gh1) * Cdh1P9
- d(Mhi5)/dt = ks_mhi5 * P - gmhi5 * Mhi5

Parameters
al = 0.007 1/s; kd_g (kd,g) = 12 1/s; gbM = 0.03 1/s; gbf = 0.01 1/s; ghi5 = 0.01 1/s; gh1 = 0.01 1/s; gmbS = 0.25 1/s; gmi5 = 0.7 1/s; gmh1 = 0.7 1/s; ks_mbS (ks,mbS) = 11.5 1/s; k_d_h1 (k'd,h1) = 1.65 1/s; gbS = 0.1 1/s
ghbf = 0.01 1/s; gt1 = 0.015 1/s; gmn3 = 1 1/s; gmcl4 = 0.7 1/s; gmhi5 = 0.7 1/s; gmht1 = 0.7 1/s; kd_c (kd,c) = 0.2 1/s; kd_r (kd,r) = 0.075 1/s; gn3 = 0.14 1/s; gc14 = 0.02 1/s; gi5 = 0.01 1/s; ght1 = 0.01 1/s
gmbM = 0.7 1/s; gmhbf = 0.7 1/s; gmt1 = 0.7 1/s; kd_bMi (kd,bMi) = 1.7e-05; ka_c (ka,c) = 0.0417; ka_g (ka,g) = 0.25; k_p_h1 (k'p,h1) = 0.18; kp_i5 (kp,i5) = 0.1835; kp_cm (kp,cm) = 0.1835; kp_t1 (kp,t1) = 0.042; kd_h1 (kd,h1) = 0.134; k_d_bf (k'd,bf) = 0.0165
k_d_i5 (k'd,i5) = 0.033; k_d_cm (k'd,cm) = 0.033; kd_nt (kd,nt) = 0.0033; kd_bMa (kd,bMa) = 0.025; ka_r (ka,r) = 0.042; kp_h1 (kp,h1) = 0.033; kp_bf (kp,bf) = 0.0625; k_p_i5 (k'p,i5) = 0.0475; k_p_cm (k'p,cm) = 0.0475; kp_nt (kp,nt) = 0.042; kd_bf (kd,bf) = 0.0046; kd_i5 (kd,i5) = 0.0096
kd_cm (kd,cm) = 0.0096; kd_t1 (kd,t1) = 0.0033; ks_bM (ks,bM) = 0.27; ks_bS (ks,bS) = 0.3; ks_i5 (ks,i5) = 0.715; ks_h1 (ks,h1) = 0.275; ks_t1 (ks,t1) = 0.725; ks_cl4 (ks,cl4) = 0.38; ks_hi5 (ks,hi5) = 0.1275; ks_hbf (ks,hbf) = 0.1275; ks_ht1 (ks,ht1) = 0.102; ks_mn3 (ks,mn3) = 7.5
ks_mc14 (ks,mc14) = 5.25; ks_mi5 (ks,mi5) = 5.25; ks_mt1 (ks,mt1) = 5.25; ks_mht1 (ks,mht1) = 7; ks_mbM (ks,mbM) = 5.25; ks_mhbf (ks,mhbf) = 7; ks_mhi5 (ks,mhi5) = 7; ks_mh1 (ks,mh1) = 5.25; P = 1; f = 0.4; ks_n3 (ks,n3) = 0.0024; ks_bf (ks,bf) = 1.53
FLAG = 0

Events
- ClbM above threshhold: when ClbM > 12.5, set FLAG = 1
- Cdc14: when FLAG = 1 and ClbM < 12.5, set Cdc14 = Cdc14 * 0.5
- V: when FLAG = 1 and ClbM < 12.5, set V = V * 0.5
- Cln3: when FLAG = 1 and ClbM < 12.5, set Cln3 = Cln3 * 0.25
- ClbM: when FLAG = 1 and ClbM < 12.5, set ClbM = ClbM * 0.5
- ClbS: when FLAG = 1 and ClbM < 12.5, set ClbS = ClbS * 0.5
- SBF: when FLAG = 1 and ClbM < 12.5, set SBF = SBF * 0.5
- SBFP1: when FLAG = 1 and ClbM < 12.5, set SBFP1 = SBFP1 * 0.5
- SBFP2: when FLAG = 1 and ClbM < 12.5, set SBFP2 = SBFP2 * 0.5
- SBFP3: when FLAG = 1 and ClbM < 12.5, set SBFP3 = SBFP3 * 0.5
- SBFP4: when FLAG = 1 and ClbM < 12.5, set SBFP4 = SBFP4 * 0.5
- Hbf: when FLAG = 1 and ClbM < 12.5, set Hbf = Hbf * 0.5
- Whi5: when FLAG = 1 and ClbM < 12.5, set Whi5 = Whi5 * 0.5
- Whi5P1: when FLAG = 1 and ClbM < 12.5, set Whi5P1 = Whi5P1 * 0.5
- Whi5P2: when FLAG = 1 and ClbM < 12.5, set Whi5P2 = Whi5P2 * 0.5
- Whi5P3: when FLAG = 1 and ClbM < 12.5, set Whi5P3 = Whi5P3 * 0.5
- Whi5P4: when FLAG = 1 and ClbM < 12.5, set Whi5P4 = Whi5P4 * 0.5
- Whi5P5: when FLAG = 1 and ClbM < 12.5, set Whi5P5 = Whi5P5 * 0.5
- Whi5P6: when FLAG = 1 and ClbM < 12.5, set Whi5P6 = Whi5P6 * 0.5
- Hi5: when FLAG = 1 and ClbM < 12.5, set Hi5 = Hi5 * 0.5
- Net1: when FLAG = 1 and ClbM < 12.5, set Net1 = Net1 * 0.5
- Net1P1: when FLAG = 1 and ClbM < 12.5, set Net1P1 = Net1P1 * 0.5
- Net1P2: when FLAG = 1 and ClbM < 12.5, set Net1P2 = Net1P2 * 0.5
- Net1P3: when FLAG = 1 and ClbM < 12.5, set Net1P3 = Net1P3 * 0.5
- Net1P4: when FLAG = 1 and ClbM < 12.5, set Net1P4 = Net1P4 * 0.5
- Net1P5: when FLAG = 1 and ClbM < 12.5, set Net1P5 = Net1P5 * 0.5
- Net1P6: when FLAG = 1 and ClbM < 12.5, set Net1P6 = Net1P6 * 0.5
- Net1P7: when FLAG = 1 and ClbM < 12.5, set Net1P7 = Net1P7 * 0.5
- Net1P8: when FLAG = 1 and ClbM < 12.5, set Net1P8 = Net1P8 * 0.5
- RENT: when FLAG = 1 and ClbM < 12.5, set RENT = RENT * 0.5
- RENTP1: when FLAG = 1 and ClbM < 12.5, set RENTP1 = RENTP1 * 0.5
- RENTP2: when FLAG = 1 and ClbM < 12.5, set RENTP2 = RENTP2 * 0.5
- RENTP3: when FLAG = 1 and ClbM < 12.5, set RENTP3 = RENTP3 * 0.5
- RENTP4: when FLAG = 1 and ClbM < 12.5, set RENTP4 = RENTP4 * 0.5
- RENTP5: when FLAG = 1 and ClbM < 12.5, set RENTP5 = RENTP5 * 0.5
- Ht1: when FLAG = 1 and ClbM < 12.5, set Ht1 = Ht1 * 0.5
- Cmp: when FLAG = 1 and ClbM < 12.5, set Cmp = Cmp * 0.5
- CmpP1: when FLAG = 1 and ClbM < 12.5, set CmpP1 = CmpP1 * 0.5
- CmpP2: when FLAG = 1 and ClbM < 12.5, set CmpP2 = CmpP2 * 0.5
- Cdh1: when FLAG = 1 and ClbM < 12.5, set Cdh1 = Cdh1 * 0.5
- Cdh1P1: when FLAG = 1 and ClbM < 12.5, set Cdh1P1 = Cdh1P1 * 0.5
- Cdh1P2: when FLAG = 1 and ClbM < 12.5, set Cdh1P2 = Cdh1P2 * 0.5
- Cdh1P3: when FLAG = 1 and ClbM < 12.5, set Cdh1P3 = Cdh1P3 * 0.5
- Cdh1P4: when FLAG = 1 and ClbM < 12.5, set Cdh1P4 = Cdh1P4 * 0.5
- Cdh1P5: when FLAG = 1 and ClbM < 12.5, set Cdh1P5 = Cdh1P5 * 0.5
- Cdh1P6: when FLAG = 1 and ClbM < 12.5, set Cdh1P6 = Cdh1P6 * 0.5
- Cdh1P7: when FLAG = 1 and ClbM < 12.5, set Cdh1P7 = Cdh1P7 * 0.5
- Cdh1P8: when FLAG = 1 and ClbM < 12.5, set Cdh1P8 = Cdh1P8 * 0.5
- Cdh1P9: when FLAG = 1 and ClbM < 12.5, set Cdh1P9 = Cdh1P9 * 0.5
- Cdh1P10: when FLAG = 1 and ClbM < 12.5, set Cdh1P10 = Cdh1P10 * 0.5
- Mn3: when FLAG = 1 and ClbM < 12.5, set Mn3 = Mn3 * 0.5
- MbM: when FLAG = 1 and ClbM < 12.5, set MbM = MbM * 0.5
- Ga: when FLAG = 1 and ClbM < 12.5, set Ga = Ga * 0.5
- MbS: when FLAG = 1 and ClbM < 12.5, set MbS = MbS * 0.5
- Mc14: when FLAG = 1 and ClbM < 12.5, set Mc14 = Mc14 * 0.5
- Mhbf: when FLAG = 1 and ClbM < 12.5, set Mhbf = Mhbf * 0.5
- Mi5: when FLAG = 1 and ClbM < 12.5, set Mi5 = Mi5 * 0.5
- Mhi5: when FLAG = 1 and ClbM < 12.5, set Mhi5 = Mhi5 * 0.5
- Mt1: when FLAG = 1 and ClbM < 12.5, set Mt1 = Mt1 * 0.5
- Mht1: when FLAG = 1 and ClbM < 12.5, set Mht1 = Mht1 * 0.5
- Mh1: when FLAG = 1 and ClbM < 12.5, set Mh1 = Mh1 * 0.5
- Cell Division: when FLAG = 1 and ClbM < 12.5, set FLAG = 0

This is A model of yeast cell-cycle regulation based on multisite phosphorylation_1_1_1 (BioModels MODEL1812060001).

Publication: PMID 20739927

Model does not simulate
Publication: A model of yeast cell-cycle regulation based on multisite phosphorylation. | Barik D, Novak B, Paul MR, Tyson JJ | Molecular systems biology , 8/ 2010 , Volume 6 , pages: 405 , PubMed ID: 20739927 | Department of Biological Sciences, Virginia Polytechnic Institute and State University, Blacksburg, VA 24061, USA. | In order for the cell's genome to be passed intact from one generation to the next, the events of the cell cycle (DNA replication, mitosis, cell division) must be executed in the correct order, despite the considerable molecular noise inherent in any protein-based regulatory system residing in the small confines of a eukaryotic cell. To assess the effects of molecular fluctuations on cell-cycle progression in budding yeast cells, we have constructed a new model of the regulation of Cln- and Clb-dependent kinases, based on multisite phosphorylation of their target proteins and on positive and negative feedback loops involving the kinases themselves. To account for the significant role of noise in the transcription and translation steps of gene expression, the model includes mRNAs as well as proteins. The model equations are simulated deterministically and stochastically to reveal the bistable switching behavior on which proper cell-cycle progression depends and to show that this behavior is robust to the level of molecular noise expected in yeast-sized cells (approximately 50 fL volume). The model gives a quantitatively accurate account of the variability observed in the G1-S transition in budding yeast, which is governed by an underlying sizer+timer control system.